Type: synthetic organic

Targets:
bromodomain containing 2 [BRD2] (inhibitor, inhibition; pIC50 6.3; human; PMID 24000170)
bromodomain containing 3 [BRD3] (inhibitor, inhibition; pIC50 6.6; human; PMID 24000170)
bromodomain containing 4 [BRD4] (inhibitor, inhibition; pIC50 6.5; human; PMID 24000170)

Ligand: compound 38 [PMID: 24000170]